Pathway: protein ubiquitination
Organism: Dictyostelium discoideum (Social amoeba)

Class: Protein modification

Member: Bifunctional serine/threonine-protein kinase/NEDD4-like E3 ubiquitin-protein ligase, gene DDB_G0276527, UniProt Q8SSY6, EC 2.7.11.1, 2.3.2.26
  L-seryl-[protein] + ATP = O-phospho-L-seryl-[protein] + ADP + H(+) [RHEA:17989]
  L-threonyl-[protein] + ATP = O-phospho-L-threonyl-[protein] + ADP + H(+) [RHEA:46608]
  S-ubiquitinyl-[E2 ubiquitin-conjugating enzyme]-L-cysteine + [acceptor protein]-L-lysine = [E2 ubiquitin-conjugating enzyme]-L-cysteine + N(6)-ubiquitinyl-[acceptor protein]-L-lysine.
Member: Probable E3 ubiquitin-protein ligase DDB_G0283893, gene DDB_G0283893, UniProt Q54QG5, EC 2.3.2.-
  Function: Probable E3 ubiquitin-protein ligase.
Member: E3 ubiquitin-protein ligase DDB_G0292642, gene DDB_G0292642, UniProt Q54CX4, EC 2.3.2.31
  [E2 ubiquitin-conjugating enzyme]-S-ubiquitinyl-L-cysteine + [acceptor protein]-L-lysine = [E2 ubiquitin-conjugating enzyme]-L-cysteine + [acceptor protein]-N(6)-ubiquitinyl-L-lysine.
  Location: Membrane; Single-pass membrane protein
  Evidence for the pathway: by similarity
Member: Ubiquitin-conjugating enzyme E2 J2-like, gene DDB_G0294380, UniProt Q54AK6, EC 2.3.2.23
  S-ubiquitinyl-[E1 ubiquitin-activating enzyme]-L-cysteine + [E2 ubiquitin-conjugating enzyme]-L-cysteine = [E1 ubiquitin-activating enzyme]-L-cysteine + S-ubiquitinyl-[E2 ubiquitin-conjugating enzyme]-L-cysteine.
  Evidence for the pathway: by sequence model
Member: Anaphase-promoting complex subunit 1, gene anapc1, UniProt Q54NC6
  Location: Nucleus
  Function: Component of the anaphase promoting complex/cyclosome (APC/C), a cell cycle-regulated E3 ubiquitin-protein ligase complex that controls progression through mitosis and the G1 phase of the cell cycle.
Member: Anaphase-promoting complex subunit 10, gene anapc10, UniProt Q55ER5
  Location: Nucleus
  Function: Component of the anaphase promoting complex/cyclosome (APC/C), a cell cycle-regulated E3 ubiquitin-protein ligase complex that controls progression through mitosis and the G1 phase of the cell cycle.
Member: Anaphase-promoting complex subunit 11, gene anapc11, UniProt Q54L48
  Location: Nucleus
  Function: Component of the anaphase promoting complex/cyclosome (APC/C), a cell cycle-regulated E3 ubiquitin-protein ligase complex that controls progression through mitosis and the G1 phase of the cell cycle.
Member: Anaphase-promoting complex subunit 2, gene anapc2, UniProt Q551S9
  Location: Nucleus
  Function: Component of the anaphase promoting complex/cyclosome (APC/C), a cell cycle-regulated E3 ubiquitin-protein ligase complex that controls progression through mitosis and the G1 phase of the cell cycle.
Member: Anaphase-promoting complex subunit 3, gene anapc3, UniProt Q54J83
  Location: Nucleus
  Function: Component of the anaphase promoting complex/cyclosome (APC/C), a cell cycle-regulated E3 ubiquitin-protein ligase complex that controls progression through mitosis and the G1 phase of the cell cycle.
Member: Anaphase-promoting complex subunit 4, gene anapc4, UniProt Q54NI1
  Location: Nucleus
  Function: Component of the anaphase promoting complex/cyclosome (APC/C), a cell cycle-regulated E3 ubiquitin-protein ligase complex that controls progression through mitosis and the G1 phase of the cell cycle.
Member: Anaphase-promoting complex subunit 5, gene anapc5, UniProt Q54VV5
  Location: Nucleus
  Function: Component of the anaphase promoting complex/cyclosome (APC/C), a cell cycle-regulated E3 ubiquitin-protein ligase complex that controls progression through mitosis and the G1 phase of the cell cycle.
Member: Anaphase-promoting complex subunit 6, gene anapc6, UniProt Q1ZXE6
  Location: Nucleus
  Function: Component of the anaphase promoting complex/cyclosome (APC/C), a cell cycle-regulated E3 ubiquitin-protein ligase complex that controls progression through mitosis and the G1 phase of the cell cycle.
Member: Anaphase-promoting complex subunit 7, gene anapc7, UniProt Q54D58
  Location: Nucleus
  Function: Component of the anaphase promoting complex/cyclosome (APC/C), a cell cycle-regulated E3 ubiquitin-protein ligase complex that controls progression through mitosis and the G1 phase of the cell cycle.
Member: Anaphase-promoting complex subunit 8, gene anapc8, UniProt Q86B11
  Location: Nucleus
  Function: Component of the anaphase promoting complex/cyclosome (APC/C), a cell cycle-regulated E3 ubiquitin-protein ligase complex that controls progression through mitosis and the G1 phase of the cell cycle.
Member: Probable E3 ubiquitin-protein ligase bre1, gene bre1, UniProt Q86KL1, EC 2.3.2.27
  S-ubiquitinyl-[E2 ubiquitin-conjugating enzyme]-L-cysteine + [acceptor protein]-L-lysine = [E2 ubiquitin-conjugating enzyme]-L-cysteine + N(6)-ubiquitinyl-[acceptor protein]-L-lysine.
  Location: Nucleus
Member: E3 ubiquitin-protein ligase cblA, gene cblA-1, UniProt Q557E7, EC 2.3.2.27
  S-ubiquitinyl-[E2 ubiquitin-conjugating enzyme]-L-cysteine + [acceptor protein]-L-lysine = [E2 ubiquitin-conjugating enzyme]-L-cysteine + N(6)-ubiquitinyl-[acceptor protein]-L-lysine.
  Location: Cytoplasm. Nucleus
Member: Anaphase-promoting complex subunit cdc20, gene cdc20, UniProt Q54MZ3
  Location: Nucleus
  Function: Component of the anaphase promoting complex/cyclosome (APC/C), a cell cycle-regulated E3 ubiquitin-protein ligase complex that controls progression through mitosis and the G1 phase of the cell cycle.
Member: Anaphase-promoting complex subunit cdc26, gene cdc26, UniProt Q54C30
  Location: Nucleus
  Function: Component of the anaphase promoting complex/cyclosome (APC/C), a cell cycle-regulated E3 ubiquitin-protein ligase complex that controls progression through mitosis and the G1 phase of the cell cycle.
Member: Anaphase-promoting complex subunit cdh1, gene cdh1, UniProt Q54KM3
  Location: Nucleus
  Function: Component of the anaphase promoting complex/cyclosome (APC/C), a cell cycle-regulated E3 ubiquitin-protein ligase complex that controls progression through mitosis and the G1 phase of the cell cycle.
Member: Cullin-1, gene culA, UniProt O60999
  Function: Probable core component of cullin-based SCF-like E3 ubiquitin-protein ligase complexes which mediate the ubiquitination and subsequent proteasomal degradation of target proteins. The E3 ubiquitin-protein ligase activity of the complex is dependent on the neddylation of the cullin subunit (By similarity). Required at several stages during development. CulA and fbxA regulate multicellular development by targeting regA for degradation via a pathway that requires erkB function, leading to an increase in cAMP and PKA activity.
Member: Cullin-2, gene culB, UniProt Q9XZJ3
  Function: Probable core component of cullin-based SCF-like E3 ubiquitin-protein ligase complexes which mediate the ubiquitination and subsequent proteasomal degradation of target proteins. The E3 ubiquitin-protein ligase activity of the complex is dependent on the neddylation of the cullin subunit (By similarity). Appears to ensure that the proper number of prestalk cells differentiate at the appropriate time in development. May govern prestalk cell differentiation.
Member: Cullin-3, gene culC, UniProt Q54NZ5
  Location: Nucleus
  Function: Probable core component of cullin-based SCF-like E3 ubiquitin-protein ligase complexes which mediate the ubiquitination and subsequent proteasomal degradation of target proteins. The E3 ubiquitin-protein ligase activity of the complex is dependent on the neddylation of the cullin subunit (By similarity).
Member: Cullin-4, gene culD, UniProt Q54CS2
  Function: Probable core component of cullin-based SCF-like E3 ubiquitin-protein ligase complexes which mediate the ubiquitination and subsequent proteasomal degradation of target proteins. The E3 ubiquitin-protein ligase activity of the complex is dependent on the neddylation of the cullin subunit (By similarity).
Member: Cullin-5, gene culE, UniProt Q54XF7
  Function: Probable core component of cullin-based SCF-like E3 ubiquitin-protein ligase complexes which mediate the ubiquitination and subsequent proteasomal degradation of target proteins. The E3 ubiquitin-protein ligase activity of the complex is dependent on the neddylation of the cullin subunit (By similarity).
Member: Putative mediator of RNA polymerase II transcription subunit 8, gene med8, UniProt Q54B97
  Location: Nucleus
  Function: Component of the Mediator complex, a coactivator involved in the regulated transcription of nearly all RNA polymerase II-dependent genes. Mediator functions as a bridge to convey information from gene-specific regulatory proteins to the basal RNA polymerase II transcription machinery. Mediator is recruited to promoters by direct interactions with regulatory proteins and serves as a scaffold for the assembly of a functional pre-initiation complex with RNA polymerase II and the general transcription factors. May play a role as a target recruitment subunit in E3 ubiquitin-protein ligase complexes and thus in ubiquitination and subsequent proteasomal degradation of target proteins (By similarity).
Member: Peroxisome biogenesis factor 10, gene pex10, UniProt Q54S31, EC 2.3.2.27
  S-ubiquitinyl-[E2 ubiquitin-conjugating enzyme]-L-cysteine + [acceptor protein]-L-lysine = [E2 ubiquitin-conjugating enzyme]-L-cysteine + N(6)-ubiquitinyl-[acceptor protein]-L-lysine.
  Regulation: The E3 ubiquitin-protein ligase activity is stimulated by PEX12.
  Location: Peroxisome membrane; Multi-pass membrane protein
  Function: E3 ubiquitin-protein ligase component of a retrotranslocation channel required for peroxisome organization by mediating export of the PEX5 receptor from peroxisomes to the cytosol, thereby promoting PEX5 recycling (By similarity). The retrotranslocation channel is composed of PEX2, PEX10 and PEX12; each subunit contributing transmembrane segments that coassemble into an open channel that specifically allows the passage of PEX5 through the peroxisomal membrane (By similarity). PEX10 also regulates PEX5 recycling by acting as a E3 ubiquitin-protein ligase (By similarity). When PEX5 recycling is compromised, PEX10 catalyzes polyubiquitination of PEX5 during its passage through the retrotranslocation channel, leading to its degradation (By similarity).
  Evidence for the pathway: by similarity
Member: Putative peroxisome assembly protein 12, gene pex12, UniProt Q54N40
  Location: Peroxisome membrane; Multi-pass membrane protein
  Function: Component of a retrotranslocation channel required for peroxisome organization by mediating export of the PEX5 receptor from peroxisomes to the cytosol, thereby promoting PEX5 recycling (By similarity). The retrotranslocation channel is composed of PEX2, PEX10 and PEX12; each subunit contributing transmembrane segments that coassemble into an open channel that specifically allows the passage of PEX5 through the peroxisomal membrane (By similarity). PEX12 also regulates PEX5 recycling by activating the E3 ubiquitin-protein ligase activity of PEX10 (By similarity). When PEX5 recycling is compromised, PEX12 stimulates PEX10-mediated polyubiquitination of PEX5, leading to its subsequent degradation (By similarity).
  Evidence for the pathway: by similarity
Member: Peroxisome biogenesis factor 2, gene pex2, UniProt Q75JQ3, EC 2.3.2.36
  [E2 ubiquitin-conjugating enzyme]-S-ubiquitinyl-L-cysteine + [acceptor protein]-L-cysteine = [E2 ubiquitin-conjugating enzyme]-L-cysteine + [acceptor protein]-S-ubiquitinyl-L-cysteine.
  Location: Peroxisome membrane; Multi-pass membrane protein
  Function: E3 ubiquitin-protein ligase component of a retrotranslocation channel required for peroxisome organization by mediating export of the PEX5 receptor from peroxisomes to the cytosol, thereby promoting PEX5 recycling. The retrotranslocation channel is composed of PEX2, PEX10 and PEX12; each subunit contributing transmembrane segments that coassemble into an open channel that specifically allows the passage of PEX5 through the peroxisomal membrane. PEX2 also regulates peroxisome organization by acting as a E3 ubiquitin-protein ligase. PEX2 ubiquitinates PEX5 during its passage through the retrotranslocation channel: catalyzes monoubiquitination of PEX5 at 'Cys-11', a modification that acts as a signal for PEX5 extraction into the cytosol.
  Evidence for the pathway: by similarity
Member: Ubiquitin-conjugating enzyme E2 pex4, gene pex4, UniProt Q86IZ3, EC 2.3.2.23
  S-ubiquitinyl-[E1 ubiquitin-activating enzyme]-L-cysteine + [E2 ubiquitin-conjugating enzyme]-L-cysteine = [E1 ubiquitin-activating enzyme]-L-cysteine + S-ubiquitinyl-[E2 ubiquitin-conjugating enzyme]-L-cysteine.
  Location: Peroxisome membrane; Peripheral membrane protein; Cytoplasmic side
  Function: E2 ubiquitin-conjugating enzyme involved in the ubiquitination of proteins associated with the peroxisomal membrane. Together with the peroxisomal retrotranslocation channel, involved in the monoubiquitination of the peroxisomal targeting signal receptor PEX5, targeting it for recycling to the cytosol.
  Evidence for the pathway: by sequence model
Member: Pre-mRNA-processing factor 19, gene prp19, UniProt Q7KWK5, EC 2.3.2.27
  S-ubiquitinyl-[E2 ubiquitin-conjugating enzyme]-L-cysteine + [acceptor protein]-L-lysine = [E2 ubiquitin-conjugating enzyme]-L-cysteine + N(6)-ubiquitinyl-[acceptor protein]-L-lysine.
  Location: Nucleus. Nucleus, nucleoplasm
  Evidence for the pathway: by similarity
Member: Probable E3 ubiquitin-protein ligase rbrA, gene rbrA, UniProt Q6T486, EC 2.3.2.31
  [E2 ubiquitin-conjugating enzyme]-S-ubiquitinyl-L-cysteine + [acceptor protein]-L-lysine = [E2 ubiquitin-conjugating enzyme]-L-cysteine + [acceptor protein]-N(6)-ubiquitinyl-L-lysine.
Member: RING-box protein 1, gene rbx1, UniProt Q54K33
  Location: Cytoplasm. Nucleus
  Function: Component of the SCF (SKP1-CUL1-F-box protein) E3 ubiquitin ligase complex, which mediates the ubiquitination and subsequent proteasomal degradation of target proteins. Through the RING-type zinc finger, seems to recruit the E2 ubiquitination enzyme to the complex and brings it into close proximity to the substrate (By similarity).
Member: DNA damage-binding protein 1, gene repE, UniProt B0M0P5
  Location: Cytoplasm. Nucleus
  Function: Plays a role in DNA repair. May be a component of an E3 ubiquitin-protein ligase which promotes histone ubiquitination in response to UV irradiation. Histone ubiquitination may be important for subsequent DNA repair (By similarity).
Member: E3 ubiquitin-protein ligase listerin, gene rnf160, UniProt Q555H8, EC 2.3.2.27
  S-ubiquitinyl-[E2 ubiquitin-conjugating enzyme]-L-cysteine + [acceptor protein]-L-lysine = [E2 ubiquitin-conjugating enzyme]-L-cysteine + N(6)-ubiquitinyl-[acceptor protein]-L-lysine.
  Location: Cytoplasm, cytosol
  Function: E3 ubiquitin-protein ligase. Component of the ribosome quality control complex (RQC), a ribosome-associated complex that mediates ubiquitination and extraction of incompletely synthesized nascent chains for proteasomal degradation. Ubiquitination leads to cdcD/CDC48 recruitment for extraction and degradation of the incomplete translation product.
Member: Ubiquitin-like modifier-activating enzyme 1, gene uba1, UniProt Q55C16, EC 6.2.1.45
  ATP + ubiquitin + [E1 ubiquitin-activating enzyme]-L-cysteine = AMP + diphosphate + S-ubiquitinyl-[E1 ubiquitin-activating enzyme]-L-cysteine.
  Function: Catalyzes the first step in ubiquitin conjugation to mark cellular proteins for degradation through the ubiquitin-proteasome system. Activates ubiquitin by first adenylating its C-terminal glycine residue with ATP, and thereafter linking this residue to the side chain of a cysteine residue in E1, yielding a ubiquitin-E1 thioester and free AMP.
  Evidence for the pathway: by similarity
Member: Ubiquitin-conjugating enzyme E2 2, gene ubc2, UniProt Q553F3, EC 2.3.2.23
  S-ubiquitinyl-[E1 ubiquitin-activating enzyme]-L-cysteine + [E2 ubiquitin-conjugating enzyme]-L-cysteine = [E1 ubiquitin-activating enzyme]-L-cysteine + S-ubiquitinyl-[E2 ubiquitin-conjugating enzyme]-L-cysteine.
  Evidence for the pathway: by sequence model
Member: Ubiquitin conjugating enzyme E2 B, gene ubcB, UniProt Q94490, EC 2.3.2.23
  S-ubiquitinyl-[E1 ubiquitin-activating enzyme]-L-cysteine + [E2 ubiquitin-conjugating enzyme]-L-cysteine = [E1 ubiquitin-activating enzyme]-L-cysteine + S-ubiquitinyl-[E2 ubiquitin-conjugating enzyme]-L-cysteine.
  Function: Involved in protein ubiquitination and degradation during development. Mediates protein ubiquitination at the mound and finger stage required for subsequent development and may be an essential component of the developmental transition between the induction of postaggregative gene expression and subsequent cell-type differentiation and morphogenesis. ubcB and ubpB differentially control ubiquitination/deubiquitination and degradation of mkkA protein in a cell-type-specific and temporally regulated manner.
  Evidence for the pathway: by sequence model
Member: Probable ubiquitin-conjugating enzyme E2 C, gene ube2c, UniProt Q54XS6, EC 2.3.2.23
  S-ubiquitinyl-[E1 ubiquitin-activating enzyme]-L-cysteine + [E2 ubiquitin-conjugating enzyme]-L-cysteine = [E1 ubiquitin-activating enzyme]-L-cysteine + S-ubiquitinyl-[E2 ubiquitin-conjugating enzyme]-L-cysteine.
  Function: Catalyzes the covalent attachment of ubiquitin to other proteins. Acts as an essential factor of the anaphase promoting complex/cyclosome (APC/C), a cell cycle-regulated ubiquitin ligase that controls progression through mitosis. Acts by initiating polyubiquitin chains on APC/C substrates, leading to the degradation of APC/C substrates by the proteasome and promoting mitotic exit.
  Evidence for the pathway: by sequence model
Member: Ubiquitin-conjugating enzyme E2 J2, gene ube2j2, UniProt Q54LP7, EC 2.3.2.23
  S-ubiquitinyl-[E1 ubiquitin-activating enzyme]-L-cysteine + [E2 ubiquitin-conjugating enzyme]-L-cysteine = [E1 ubiquitin-activating enzyme]-L-cysteine + S-ubiquitinyl-[E2 ubiquitin-conjugating enzyme]-L-cysteine.
  Location: Endoplasmic reticulum membrane; Single-pass type IV membrane protein
  Evidence for the pathway: by sequence model
Member: Probable ubiquitin-conjugating enzyme E2 N, gene ube2n, UniProt Q86K32, EC 2.3.2.23
  S-ubiquitinyl-[E1 ubiquitin-activating enzyme]-L-cysteine + [E2 ubiquitin-conjugating enzyme]-L-cysteine = [E1 ubiquitin-activating enzyme]-L-cysteine + S-ubiquitinyl-[E2 ubiquitin-conjugating enzyme]-L-cysteine.
  Evidence for the pathway: by sequence model
Member: Ubiquitin-conjugating enzyme E2 S, gene ube2s, UniProt Q54I43, EC 2.3.2.23
  S-ubiquitinyl-[E1 ubiquitin-activating enzyme]-L-cysteine + [E2 ubiquitin-conjugating enzyme]-L-cysteine = [E1 ubiquitin-activating enzyme]-L-cysteine + S-ubiquitinyl-[E2 ubiquitin-conjugating enzyme]-L-cysteine.
  Evidence for the pathway: by sequence model
Member: Probable ubiquitin-conjugating enzyme E2 W, gene ube2w, UniProt Q55EY8, EC 2.3.2.23, 2.3.2.25
  S-ubiquitinyl-[E1 ubiquitin-activating enzyme]-L-cysteine + [E2 ubiquitin-conjugating enzyme]-L-cysteine = [E1 ubiquitin-activating enzyme]-L-cysteine + S-ubiquitinyl-[E2 ubiquitin-conjugating enzyme]-L-cysteine.
  S-ubiquitinyl-[E1 ubiquitin-activating enzyme]-L-cysteine + [acceptor protein]-N-terminal-amino acid = [E1 ubiquitin-activating enzyme]-L-cysteine + N-terminal-ubiquitinyl-[acceptor protein].
  Evidence for the pathway: by sequence model
Member: Putative E3 ubiquitin-protein ligase ubr7, gene ubr7, UniProt Q54DV0, EC 2.3.2.27
  S-ubiquitinyl-[E2 ubiquitin-conjugating enzyme]-L-cysteine + [acceptor protein]-L-lysine = [E2 ubiquitin-conjugating enzyme]-L-cysteine + N(6)-ubiquitinyl-[acceptor protein]-L-lysine.
Member: GATOR2 complex protein WDR24, gene wdr24, UniProt Q54JS5, EC 2.3.2.27
  S-ubiquitinyl-[E2 ubiquitin-conjugating enzyme]-L-cysteine + [acceptor protein]-L-lysine = [E2 ubiquitin-conjugating enzyme]-L-cysteine + N(6)-ubiquitinyl-[acceptor protein]-L-lysine.
  Location: Lysosome membrane
  Evidence for the pathway: by similarity
Member: DDB1- and CUL4-associated factor 13, gene wdsof1, UniProt Q7KWL3
  Location: Nucleus, nucleolus
  Function: Possible role in ribosomal RNA processing. May function as a substrate receptor for CUL4-DDB1 E3 ubiquitin-protein ligase complex (By similarity).
